Valine, Leucine, and Isoleucine Metabolism in Komagataella pastoris
Subsystem of Torres2019 - Contextualized P. pastoris GSMM under glucose growth and various oxygenation levels (BioModels MODEL1910040001), a genome-scale metabolic model of Komagataella pastoris. It holds 50 reactions and 13 genes.

1. 2-oxo-4-methyl-3-carboxypentanoate decarboxylation, EC 1.1.1.85
   H+ + 3-Carboxy-4-methyl-2-oxopentanoate => CO2 + 4-Methyl-2-oxopentanoate  (mitochondria)
   Genes: COBRAProtein211

2. leucine transaminase, mitochondrial, EC 2.6.1.6
   2-Oxoglutarate + L-Leucine <=> L-Glutamate + 4-Methyl-2-oxopentanoate  (mitochondria)
   Genes: COBRAProtein211

3. 3-methyl-2-oxobutanoate dehydrogenase, EC 1.2.4.4
   3 H+ + Thiamine diphosphate + 4-Methyl-2-oxopentanoate => CO2 + 3-Methyl-1-hydroxybutyl-ThPP  (mitochondria)

4. 3-methyl-2-oxobutanoate dehydrogenase, EC 1.2.4.4
   Lipoamide + 3-Methyl-1-hydroxybutyl-ThPP => 2 H+ + Thiamine diphosphate + [Dihydrolipoyllysine-residue (2-methylpropanoyl)transferase] S-(3-methylbutanoyl)dihydrolipoyllysine  (mitochondria)

5. 3-methylbutanoyl-CoA:enzyme N6-(dihydrolipoyl)lysine S-(3-methylbutanoyl)transferase, EC 2.3.1.168
   CoA + [Dihydrolipoyllysine-residue (2-methylpropanoyl)transferase] S-(3-methylbutanoyl)dihydrolipoyllysine => Dihydrolipoamide + 3-Methylbutanoyl-CoA  (mitochondria)

6. acyl-CoA dehydrogenase (isovaleryl-CoA), mitochondrial, EC 1.3.99.3
   NAD+ + 3-Methylbutanoyl-CoA => H+ + NADH + 3-Methylcrotonyl-CoA  (mitochondria)

7. methylcrotonoyl-CoA carboxylase, mitochondrial, EC 6.4.1.4
   ATP + Bicarbonate + 3-Methylcrotonyl-CoA => H+ + Phosphate + ADP + 3-Methylglutaconyl-CoA  (mitochondria)

8. methylglutaconyl-CoA hydratase (reversible), mitochondrial, EC 4.2.1.18
   H2O + 3-Methylglutaconyl-CoA => Hydroxymethylglutaryl-CoA  (mitochondria)

9. hydroxymethylglutaryl-CoA lyase, EC 4.1.3.4
   Hydroxymethylglutaryl-CoA => Acetyl-CoA + Acetoacetate  (mitochondria)

10. 2-isopropylmalate synthase, mitochondrial, EC 4.1.3.12
   H2O + Acetyl-CoA + 3-Methyl-2-oxobutanoate => H+ + CoA + 3-Carboxy-3-hydroxy-4-methylpentanoate  (mitochondria)
   Genes: COBRAProtein215

11. 3-Methyl-2-oxobutanoate:lipoamide oxidoreductase(decarboxylating and acceptor-2-methylpropanoylating), EC 1.2.4.4
   2 H+ + Thiamine diphosphate + 3-Methyl-2-oxobutanoate => CO2 + 2-Methyl-1-hydroxypropyl-ThPP  (mitochondria)

12. 3-Methyl-2-oxobutanoate:lipoamide oxidoreductase(decarboxylating and acceptor-2-methylpropanoylating), EC 1.2.4.4
   Lipoamide + 2-Methyl-1-hydroxypropyl-ThPP => H+ + Thiamine diphosphate + [Dihydrolipoyllysine-residue (2-methylpropanoyl)transferase] S-(2-methylpropanoyl)dihydrolipoyllysine  (mitochondria)

13. 3-Methyl-2-oxobutanoate:lipoamide oxidoreductase(decarboxylating and acceptor-2-methylpropanoylating), EC 2.3.1.168
   CoA + [Dihydrolipoyllysine-residue (2-methylpropanoyl)transferase] S-(2-methylpropanoyl)dihydrolipoyllysine => Dihydrolipoamide + 2-Methylpropanoyl-CoA  (mitochondria)

14. acyl-CoA dehydrogenase (isobutyryl-CoA), mitochondrial, EC 1.3.99.2
   NAD+ + 2-Methylpropanoyl-CoA => H+ + NADH + 2-Methylprop-2-enoyl-CoA  (mitochondria)

15. 3-hydroxyacyl-CoA dehydratase (3-hydroxyisobutyryl-CoA) (mitochondria), EC 4.2.1.17
   H2O + 2-Methylprop-2-enoyl-CoA => (S)-3-Hydroxyisobutyryl-CoA  (mitochondria)

16. 3-hydroxyisobutyryl-CoA hydrolase, mitochondrial, EC 3.1.2.4
   H2O + (S)-3-Hydroxyisobutyryl-CoA => H+ + CoA + (S)-3-Hydroxyisobutyrate  (mitochondria)
   Genes: COBRAProtein499

17. 3-hydroxyisobutyrate dehydrogenase, mitochondrial, EC 1.1.1.31
   NAD+ + (S)-3-Hydroxyisobutyrate => H+ + NADH + (S)-Methylmalonate semialdehyde  (mitochondria)

18. (S)-Methylmalonate semialdehyde:NAD+ oxidoreductase (CoA-propanoylating), EC 1.2.1.27
   NAD+ + CoA + (S)-Methylmalonate semialdehyde => CO2 + NADH + Propanoyl-CoA  (mitochondria)
   Genes: COBRAProtein136

19. 3-methyl-2-oxobutanoate dehydrogenase, EC 1.2.4.4
   3 H+ + Thiamine diphosphate + (S)-3-Methyl-2-oxopentanoate => CO2 + 2-Methyl-1-hydroxybutyl-ThPP  (mitochondria)

20. 3-methyl-2-oxobutanoate dehydrogenase (2-methylpropanoyl-transferring), EC 1.2.4.4
   Lipoamide + 2-Methyl-1-hydroxybutyl-ThPP => 2 H+ + Thiamine diphosphate + [Dihydrolipoyllysine-residue (2-methylpropanoyl)transferase] S-(2-methylbutanoyl)dihydrolipoyllysine  (mitochondria)

21. (S)-2-methylbutanoyl-CoA:enzyme N6-(dihydrolipoyl)lysine S-(2-methylbutanoyl)transferase, EC 2.3.1.168
   CoA + [Dihydrolipoyllysine-residue (2-methylpropanoyl)transferase] S-(2-methylbutanoyl)dihydrolipoyllysine => Dihydrolipoamide + (S)-2-Methylbutanoyl-CoA  (mitochondria)

22. (S)-2-methylbutanoyl-CoA:acceptor 2,3-oxidoreductase, EC 1.3.99.2
   NAD+ + (S)-2-Methylbutanoyl-CoA => H+ + NADH + 2-Methylbut-2-enoyl-CoA  (mitochondria)

23. 2-Methylprop-2-enoyl-CoA (2-Methylbut-2-enoyl-CoA), EC 4.2.1.17
   H2O + 2-Methylbut-2-enoyl-CoA => (2S,3S)-3-Hydroxy-2-methylbutanoyl-CoA  (mitochondria)

24. 3-hydroxyacyl-CoA dehydrogenase (2-Methylacetoacetyl-CoA), mitochondrial, EC 1.1.1.35
   NAD+ + (2S,3S)-3-Hydroxy-2-methylbutanoyl-CoA => H+ + NADH + 2-Methylacetoacetyl-CoA  (mitochondria)

25. acetyl-CoA C-acetyltransferase, mitochondrial, EC 2.3.1.16
   CoA + 2-Methylacetoacetyl-CoA => Acetyl-CoA + Propanoyl-CoA  (mitochondria)
   Genes: COBRAProtein115

26. isoleucine transaminase, mitochondrial, EC 2.6.1.42
   L-Glutamate + (S)-3-Methyl-2-oxopentanoate => 2-Oxoglutarate + L-Isoleucine  (mitochondria)
   Genes: COBRAProtein211

27. valine transaminase, mitochondiral, EC 2.6.1.42, 2.6.1.6
   2-Oxoglutarate + L-Valine => L-Glutamate + 3-Methyl-2-oxobutanoate  (mitochondria)
   Genes: COBRAProtein211

28. Dihydroxy-acid dehydratase (2,3-dihydroxy-3-methylpentanoate), EC 4.2.1.9
   (R)-2,3-Dihydroxy-3-methylpentanoate => H2O + (S)-3-Methyl-2-oxopentanoate  (cytosol) Closed in the default model.

29. isoleucine transaminase, EC 2.6.1.42
   2-Oxoglutarate + L-Isoleucine <=> L-Glutamate + (S)-3-Methyl-2-oxopentanoate  (cytosol)
   Genes: COBRAProtein211

30. 3-Methyl-2-oxopentanoate decarboxylase, EC 4.1.1.72
   H+ + (S)-3-Methyl-2-oxopentanoate => CO2 + 2-Methylbutanal  (cytosol)
   Genes: COBRAProtein277

31. leucine transaminase, EC 2.6.1.42
   L-Glutamate + 4-Methyl-2-oxopentanoate => 2-Oxoglutarate + L-Leucine  (cytosol)
   Genes: COBRAProtein211

32. valine transaminase, EC 2.6.1.42
   2-Oxoglutarate + L-Valine <=> L-Glutamate + 3-Methyl-2-oxobutanoate  (cytosol)
   Genes: COBRAProtein211

33. Valine-pyruvate aminotransferase, EC 2.6.1.6
   Pyruvate + L-Valine <=> L-Alanine + 3-Methyl-2-oxobutanoate  (cytosol)
   Genes: COBRAProtein498

34. 2-isopropylmalate synthase, EC 2.3.3.13
   H2O + Acetyl-CoA + 3-Methyl-2-oxobutanoate => H+ + CoA + 3-Carboxy-3-hydroxy-4-methylpentanoate  (cytosol)
   Genes: COBRAProtein215

35. 2-isopropylmalate hydratase, EC 4.2.1.33
   3-Carboxy-3-hydroxy-4-methylpentanoate => H2O + 2-Isopropylmaleate  (cytosol)
   Genes: COBRAProtein830

36. 3-isopropylmalate dehydratase, EC 4.2.1.33
   H2O + 2-Isopropylmaleate => 3-Carboxy-2-hydroxy-4-methylpentanoate  (cytosol)
   Genes: COBRAProtein830

37. 3-isopropylmalate dehydrogenase, EC 1.1.1.85
   NAD+ + 3-Carboxy-2-hydroxy-4-methylpentanoate => H+ + NADH + 3-Carboxy-4-methyl-2-oxopentanoate  (cytosol)
   Genes: COBRAProtein506

38. 2-Oxo-4-methyl-3-carboxypentanoate decarboxylation, EC 1.1.1.85
   H+ + 3-Carboxy-4-methyl-2-oxopentanoate => CO2 + 4-Methyl-2-oxopentanoate  (cytosol)
   Genes: COBRAProtein211

39. 2-Acetolactate pyruvate-lyase (carboxylating), EC 2.2.1.6
   Pyruvate + 2-(alpha-Hydroxyethyl)thiamine diphosphate => Thiamine diphosphate + (S)-2-Acetolactate  (mitochondria)
   Genes: COBRAProtein527 or COBRAProtein528

40. acetohydroxy acid isomeroreductase, mitochondrial, EC 1.1.1.86
   H+ + NADPH + (S)-2-Acetolactate => NADP + 2,3-Dihydroxy-3-methylbutanoate  (mitochondria)
   Genes: COBRAProtein175

41. dihydroxy-acid dehydratase (2,3-dihydroxy-3-methylbutanoate), mitochondrial, EC 4.2.1.9
   2,3-Dihydroxy-3-methylbutanoate => H2O + 3-Methyl-2-oxobutanoate  (mitochondria)
   Genes: COBRAProtein377

42. (S)-2-Aceto-2-hydroxybutanoate pyruvate-lyase (carboxylating), EC 2.2.1.6
   2-(alpha-Hydroxyethyl)thiamine diphosphate + 2-Oxobutanoate => Thiamine diphosphate + (S)-2-Aceto-2-hydroxybutanoate  (mitochondria)
   Genes: COBRAProtein527 or COBRAProtein528

43. (R)-2,3-Dihydroxy-3-methylpentanoate:NADP+ oxidoreductase, EC 1.1.1.86
   (S)-2-Aceto-2-hydroxybutanoate => (R)-3-Hydroxy-3-methyl-2-oxopentanoate  (mitochondria)
   Genes: COBRAProtein175

44. (R)-2,3-Dihydroxy-3-methylpentanoate:NADP+ oxidoreductase, EC 1.1.1.86
   H+ + NADPH + (R)-3-Hydroxy-3-methyl-2-oxopentanoate => NADP + (R)-2,3-Dihydroxy-3-methylpentanoate  (mitochondria)
   Genes: COBRAProtein175

45. dihydroxy-acid dehydratase (2,3-dihydroxy-3-methylpentanoate), mitochondrial, EC 4.2.1.9
   (R)-2,3-Dihydroxy-3-methylpentanoate => H2O + (S)-3-Methyl-2-oxopentanoate  (mitochondria)
   Genes: COBRAProtein377

46. D-citramalate synthase, EC 2.3.1.182
   H2O + Pyruvate + Acetyl-CoA => H+ + CoA + (R)-2-Methylmalate  (cytosol) Closed in the default model.

47. (R)-2-Methylmalate hydro-lyase, EC 4.2.1.35
   (R)-2-Methylmalate => H2O + Citraconate  (cytosol)

48. 3-isopropylmalate/(R)-2-methylmalate dehydratase, EC 4.2.1.35
   H2O + Citraconate => D-erythro-3-Methylmalate  (cytosol)

49. (2R,3S)-3-methylmalate:NAD+ oxidoreductase, EC 1.1.1.85
   NAD+ + D-erythro-3-Methylmalate => CO2 + NADH + 2-Oxobutanoate  (cytosol)
   Genes: COBRAProtein506

50. acetolactate synthase, mitochondrial, EC 2.2.1.6
   H+ + 2 Pyruvate => CO2 + (S)-2-Acetolactate  (mitochondria)
   Genes: COBRAProtein528 and COBRAProtein527

Genes: COBRAProtein211, COBRAProtein215, COBRAProtein115, COBRAProtein136, COBRAProtein498, COBRAProtein499, COBRAProtein506, COBRAProtein527, COBRAProtein528, COBRAProtein175, COBRAProtein377, COBRAProtein830, COBRAProtein277